Automatic matches of the figure's words to Homo sapiens gene names (unchecked): HIF1A, VEGFC, PDGFB, VEGFA, PDGFD, PDGFRB, PROX1

Caption: Molecular pathways that promote lymphangiogenesis in liver cancers. Under hypoxia, hypoxia-inducible factor-1⍺ (HIF1⍺) increases the transcription of lymphangiogenic factors, such as angiopoietin-1/2 (ANG1/2), vascular endothelial growth factor (VEGF)-C/D, platelet-derived growth factor (PDGF)-B, and PDGF-D. PDGF-D secreted from hepatic cancer cells bind to PDGF receptor (PDGFR)-B expressed on the surface of cancer-associated fibroblast (CAFs), which, in turn, leads to increased transcription of VEGF-C from CAFs. The VEGF-C secreted from CAFs binds to VEGF receptor (VEGFR)-3 on lymphatic endothelial cells (LECs) and induces lymphangiogenesis. In the background of preexisting liver diseases, such as cirrhosis, NF-κB pathway is stimulated in LECs, which increases transcription of Prospero homeobox 1 protein (PROX1) and VEGFR-3, thus up-regulating LEC proliferation and lymphangiogenesis. All these processes lead to a high degree of lymphangiogenesis in the hepatic tumor microenvironment, ultimately aggravating lymph node metastasis. Generated with BioRender.com (Toronto, ON, Canada).
Paper: Targeting Lymphangiogenesis and Lymph Node Metastasis in Liver Cancer. Sukanya Roy, et al. Am J Pathol. 2021 Dec;191(12):2052-2063. PMC8647434, F1
Pathway figure: Targeting Lymphangiogenesis and Lymph Node Metastasis in Liver Cancer
